Organism: Homo sapiens
Category: Metabolite Pathway / Drug Action

Description
Pilocarpine, commonly known as Isopto Carpine, is a muscarinic cholinergic agonist that regularly comes as an eye drop for intraocular pressure, Glaucoma, or to induce miosis. Pilocarpine is an agonist of muscarinic acetylcholine receptors subtype M1, M2, and M3. It is also a partial agonist for M4 muscarinic acetylcholine receptor. However approximately 60% to 75% of muscarinic acetylcholine receptors in the ciliary and iris sphincter muscles of the eye are the M3 subtype. By activating these receptors, the iris and ciliary muscles contract causing miosis, spasm of accommodation, and may cause a rise in intraocular pressure followed by a persistent fall. Muscarinic acetylcholine receptors M3 are coupled to the Gq signaling cascade. The activation of this leads to the acitvation of phospholipase C, which converts Phosphatidylinositol (3,4,5)-trisphosphate to inositol (3,4,5)-trisphosphate (IP3) and diacylglycerol (DAG). IP3 activates IP3 receptors on the sarcoplasmic reticulum leading to the release of stored calcium into the cytosol. DAG activates protein kinase C (PKC). One of the downstream effects of PKC include activation of calcium channels on the membrane, leading to influx of calcium ions into the cytosol. Both IP3 and DAG increase cytosolic levels of calcium which then binds to calmodulin to create a calcium-calmodulin complex. This complex activates myosin kinase. Muscle contraction and relaxation are controlled by the enzymes myosin kinase and myosin phosphatase. Myosin kinase phosphorylates myosin light chain, leading to interaction between actin and myosin, producing muscle contraction. Myosin phosphorylase dephosphorylates the phosphorylated myosin light chain, preventing interaction with actin, producing muscle relaxation. The calcium-calmodulin activates myosin kinase, leading to increased phosphorylation of myosin light chain and more muscle contraction. The activation of muscarinic acetylcholine receptor M3 continues to activate myosin kinase which leads to continued contractions of the ciliary or iris sphincter muscles. Pilocarpine is also an agonist of the muscarinic acetylcholine receptors M1, M2, and M4, however, they are much less present within the ciliary and iris sphincter muscles. M1 is also Gq coupled so has the same mechanism. M2 and M4 inhibit Adenylate cyclase, but that is not important in the contraction of the eye muscles. Pilocarpine is also only a partial agonist of M4.

Proteins
Inositol 1,4,5-trisphosphate receptor type 1 (ITPR1, Q14643); Protein kinase C alpha type (PRKCA, P17252); Voltage-dependent P/Q-type calcium channel subunit alpha-1A (CACNA1A, O00555); Voltage-dependent L-type calcium channel subunit beta-1 (CACNB1, Q02641); Voltage-dependent calcium channel subunit alpha-2/delta-2 (CACNA2D2, Q9NY47); Myosin light chain kinase, smooth muscle (MYLK, Q15746); Muscarinic acetylcholine receptor M3 (CHRM3, P20309); Myosin light chain 3 (MYL3, P08590); Calmodulin-1 (CALM1, P0DP23); Serine/threonine-protein phosphatase PP1-beta catalytic subunit (PPP1CB, P62140); Phospholipase; Calmodulin; Kinase

Genes in the diagram
GNAQ, PLCB1

Compounds and other labels in the diagram
Activation; Calcium; diacylglycerol; Inositol 1,4,5-trisphosphate; Magnesium; Manganese; Phosphatidylinositol 4,5-bisphosphate; Pilocarpine; Protein

References
PMID 29126136, PMID 6385987, PMID 7925473, PMID 12508121, PMID 3417683, PMID 3357795, PMID 2789520, PMID 11118617, PMID 10760467

Pathway: Pilocarpine Action Pathway (SMP0125131, PW126669)